Nitrogen metabolism in an unnamed organism
Subsystem of Model Exported from COBRA Toolbox (BioModels MODEL2408040004), a genome-scale metabolic model of an unnamed organism. It holds 1 reaction.

1. NITROGEN1, EC 1.18.6.1
   16 Adenosine 5'-triphosphate + 16 H2O + Nitrogen + 8 Reduced ferredoxin → 16 Adenosine 5'-diphosphate + 16 Orthophosphate + Hydrogen + 2 Ammonia + 8 Oxidized ferredoxin  (cytoplasm)